Caption: Durum miRNA–mRNA modules involved in (a) carotenoid biosynthesis and (b) the phenylpropanoid pathway. Green boxes represent miRNAs, while blue boxes represent target genes. “↓” indicates that miRNA expression was lower in the stress-tolerant genotype DBA Aurora when compared with L6; “↑” indicates that miRNA expression was higher in the stress-tolerant genotype DBA Aurora when compared with L6. The four arrows represent the miRNA/gene expression pattern under control, water deficit stress, heat stress, and water deficit plus heat stress. “-” indicates that the gene expression pattern was not available due to no expression. For genotypic differences in target gene expression pattern under the four treatment conditions, see . Abbreviations: 11-HSD1 (11-hydroxysteroid dehydrogenase type 1); GGPP (geranylgeranyl diphosphate reductase); PYROXD2 (pyridine nucleotide-disulfide oxidoreductase domain-containing protein 2). For genotypic differences in miRNA and target gene expression patterns under four treatment conditions, also see .
Paper: Multi-Omics Analysis of Small RNA, Transcriptome, and Degradome in T. turgidum—Regulatory Networks of Grain Development and Abiotic Stress Response. Haipei Liu, et al. Int J Mol Sci. 2020 Oct;21(20):7772. PMC7589925, F8
Pathway figure: Durum miRNA–mRNA modules involved in (a) carotenoid biosynthesis and (b) the phenylpropanoid pathway
